Disease: Marburg disease
KEGG disease H00405
Also called: Marburg hemorrhagic fever
Category: Viral infectious disease

Marburg disease is a severe infectious disease caused by marburgviruses within the genus Marburgvirus in the family Filoviridae of -ssRNA viruses. Related viruses in Filoviridae are the causative agent of Ebola hemorrhagic fever. Marburgvirus was discovered in 1967 in Germany.

Pathogens
Marburg marburgvirus

Classification
Human diseases in ICD-11 classification > 01 Certain infectious or parasitic diseases > Certain zoonotic viral diseases > 1D60  Filovirus disease
Genome-based classification of infectious diseases > Viral infections > Infections caused by -ssRNA viruses
Infectious diseases by law in Japan [br08406.html]
Specified pathogens by law in Japan [br08416.html]

Cross-references
ICD-11: 1D60.1
MeSH: D008379

References
Leroy EM et al. Ebola and Marburg haemorrhagic fever viruses: major scientific advances, but a relatively minor public health threat for Africa. Clin Microbiol Infect 17:964-76 (2011) doi:10.1111/j.1469-0691.2011.03535.x
